Equation: aldehydo-D-ribose 5-phosphate + acetoin = 1-deoxy-D-altro-heptulose 7-phosphate + acetaldehyde
Left side:
- aldehydo-D-ribose 5-phosphate [aldehydo-D-ribose 5-phosphate(2−)]: CHEBI:58273; formula C5H9O8P, charge -2; SMILES O=C[C@H](O)[C@H](O)[C@H](O)COP(=O)([O-])[O-]
- acetoin: CHEBI:15688; formula C4H8O2, charge 0; SMILES CC(=O)C(C)O
Right side:
- 1-deoxy-D-altro-heptulose 7-phosphate [1-deoxy-D-altro-heptulose 7-phosphate(2−)]: CHEBI:57764; formula C7H13O9P, charge -2; SMILES CC(=O)[C@@H](O)[C@H](O)[C@H](O)[C@H](O)COP(=O)([O-])[O-]
- acetaldehyde: CHEBI:15343; formula C2H4O, charge 0; SMILES CC=O
Reaction SMILES (left to right): O=C[C@H](O)[C@H](O)[C@H](O)COP(=O)([O-])[O-].CC(=O)C(C)O>>CC(=O)[C@@H](O)[C@H](O)[C@H](O)[C@H](O)COP(=O)([O-])[O-].[H]C(C)=O
Status: approved, chemically balanced.

Enzyme classification: EC 2.2.1.4, acetoin--ribose-5-phosphate transaldolase
Gene Ontology function: GO:0047156 acetoin-ribose-5-phosphate transaldolase activity
Cross-references: MetaCyc 2.2.1.4-RXN; KEGG R02345
Comment: Published in: Yokota, A. and Sasajima, K. Enzymatic formation of a new monosaccharide, 1-deoxy-D-altro-heptulose phosphate, from DL-acetoin and D-ribose 5-phosphate by a transketolase mutant of Bacillus pumilus. Agric. Biol. Chem. 47 (1983) 1545–1553.
Rhea entry RHEA:21504.
